canavanine biosynthesis

Organisms with evidence: Canavalia ensiformis, Canavalia lineata
Source: PlantCyc 17.0

Identifier: PWY-5
Pathway class: Non-Protein Amino Acid Biosynthesis
Expected taxonomic range: Fabaceae

Summary:
Over 200 non-protein amino acids are present in plants. Many occur in free forms while some are detected in peptide conjugates. Many have toxic properties. The role of non-protein amino acids in plants has been proposed to include serving as defense compounds against predators, as storage forms of carbon and nitrogen, and as detoxification products. Canavanine is a structural analog of arginine. It accumulates in many legumes, but limited strictly to the Lotoideae subdivision of Leguminosae. Canavanine can accumulate in the seeds of such plants for more than 10% of the seed dry weight, and accounts for 90% of the seed nitrogen of free amino acids. Catabolism of canavanine supports primary metabolism of the developing plants. The catabolic intermediate of canavanine, canaline, is toxic, and can hinder predators of canavanine-producing plants. The canavanine biosynthesis pathway is analogous to the animal Krebs-Henseleit ornithine-urea cycle. Feeding experiments demonstrated the existence of enzyme activities of canaline-dependent ornithine carbamyltransferase, ureidohomoserine-dependent argininosuccinate synthetase, and canavaninosuccinate-dependent argininosuccinate lyase in Canavalia lineate. The canaline-dependent ornithine carbamyltransferase has been purified subsequently. The synthesis of ureidohomoserine is probably the rate-limiting step. Due to the deleterious nature of canaline and its low natural abundance, it was speculated that canaline is not a significant precursor of canavanine biosynthesis. Canaline may be derived from homoserine. There is not yet any evidence that homoserine is converted to canaline. On the other hand, canaline reductase catalyzes the irreversible conversion of canaline to homoserine. This pathway operates in chloroplasts. Feeding canaline to isolated chloroplasts yielded a 2.2-fold increase of canavanine content. Both canaline-dependent ornithine carbamyltransferase and ureidohomoserine dependent argininosuccinate synthetase were reported localized in chloroplasts.

Reaction steps:
1. L-homoserine + ammonium + an oxidized electron carrier => L-canaline + a reduced two electron carrier + H+ (RXN-25)
   no enzyme is linked to this step in the database
2. L-canaline + carbamoyl phosphate => O-ureido-L-homoserine + phosphate (EC 2.1.3; RXN-9)
   enzyme: canaline carbamoyltransferase [Canavalia lineata], gene not recorded (protein ornithine carbamoyltransferase); evidence: PMID 9640663, 11575720. Note: Canaline-dependent ornithine carbamoyltransferase activity has only been detected in canavanine-accumulating plants. Purified ornithine carbamoyltransferase from kidney bean, a non canavanine-accumulating plant, showed a specific activity towards ornithine and a very low activity towards canaline. Two isoforms of ornithine carbamoyltransferase were cloned from the canavanine-accumulating Canavalia lineata. One has higher activity towards ornithine, whereas the other has higher activity towards canaline.
3. O-ureido-L-homoserine + L-aspartate + ATP => H+ + canavaninosuccinate + AMP + pyrophosphate (EC 6.3.4.5; RXN-10)
   enzyme: canavaninosuccinate synthetase [Canavalia lineata], gene not recorded (protein argininosuccinate synthetase); inhibited by L-aspartate, ATP
4. canavaninosuccinate => L-canavanine + fumarate (EC 4.3.2.1; RXN-22)
   enzyme: canavaninosuccinate lyase [Canavalia lineata], gene not recorded (protein argininosuccinate lyase). Note: The existence of a canavaninosuccinate-dependent argininosuccinate lyase was suggested based on feeding experiments. Increased canavanine contents were detected with feeding precursors canaline and ureidohomoserine to canavaline accumulating Canavalia lineata callus. The canavaninosuccinate-dependent argininosuccinate lyase has not been purified or characterized.
